Type: protein
Organism: Homo sapiens

Targets:
1. [this protein] up-regulates ROS (stimulus). PMID 17237347
2. [this protein] up-regulates the quantity of superoxide (small molecule) by chemical modification. PMID 17237347

Regulator: DUOX1
Identifier: Q9NRD9
Protein name: Dual oxidase 1